Pathway figure: KEGG pathway analysis of shared differential flavonoids
Paper: UPLC-ESI-QTRAP-MS/MS identification and antioxidant activity of hawthorn with different infestation levels. Yunxia Cheng, et al. BMC Chem. 2025 Dec;19(1). PMC12400659, F5

Caption: KEGG pathway analysis of shared differential flavonoids. The metabolites marked in red were the shared differential metabolites between hawthorn-1 and hawthorn-2 groups
